esama (ZFIN:ZDB-GENE-090629-1)
Organism: Danio rerio
Type: Gene Ontology causal activity model

Annotated activities:
- esama acts causally upstream of or within cell adhesion involved in sprouting angiogenesis [PMID 28264837]
- esama acts causally upstream of or within platelet aggregation [PMID 19109564]